erythronolide mycarosyltransferase
Rhea reaction RHEA:41576

Enzyme classification: EC 2.4.1.328, erythronolide mycarosyltransferase
Equation: dTDP-beta-L-mycarose + erythronolide B = 3-O-alpha-L-mycarosylerythronolide B + dTDP + H(+)
Left side:
- dTDP-beta-L-mycarose [dTDP-β-L-mycarose(2−)]: CHEBI:76814; formula C17H26N2O14P2, charge -2; SMILES Cc1cn([C@H]2C[C@H](O)[C@@H](COP(=O)([O-])OP(=O)([O-])O[C@@H]3C[C@@](C)(O)[C@@H](O)[C@H](C)O3)O2)c(=O)[nH]c1=O
- erythronolide B: CHEBI:27977; formula C21H38O7, charge 0; SMILES CC[C@H]1OC(=O)[C@H](C)[C@@H](O)[C@H](C)[C@@H](O)[C@](C)(O)C[C@@H](C)C(=O)[C@H](C)[C@@H](O)[C@H]1C
Right side:
- 3-O-alpha-L-mycarosylerythronolide B [3-O-α-mycarosylerythronolide B]: CHEBI:28343; formula C28H50O10, charge 0; SMILES CC[C@H]1OC(=O)[C@H](C)[C@@H](O[C@H]2C[C@@](C)(O)[C@@H](O)[C@H](C)O2)[C@H](C)[C@@H](O)[C@](C)(O)C[C@@H](C)C(=O)[C@H](C)[C@@H](O)[C@H]1C
- dTDP [dTDP(3−)]: CHEBI:58369; formula C10H13N2O11P2, charge -3; SMILES Cc1cn([C@H]2C[C@H](O)[C@@H](COP(=O)([O-])OP(=O)([O-])[O-])O2)c(=O)[nH]c1=O
- H(+) [hydron]: CHEBI:15378; formula H, charge 1; SMILES [H+]
Reaction SMILES (left to right): CC1=CN([C@H]2C[C@H](O)[C@@H](COP(=O)([O-])OP(=O)([O-])O[C@@H]3C[C@@](C)(O)[C@@H](O)[C@H](C)O3)O2)C(=O)NC1=O.CC[C@H]1OC(=O)[C@H](C)[C@@H](O)[C@H](C)[C@@H](O)[C@](C)(O)C[C@@H](C)C(=O)[C@H](C)[C@@H](O)[C@H]1C>>CC[C@H]1OC(=O)[C@H](C)[C@@H](O[C@H]2C[C@@](C)(O)[C@@H](O)[C@H](C)O2)[C@H](C)[C@@H](O)[C@](C)(O)C[C@@H](C)C(=O)[C@H](C)[C@@H](O)[C@H]1C.CC1=CN([C@H]2C[C@H](O)[C@@H](COP(=O)([O-])OP(=O)([O-])[O-])O2)C(=O)NC1=O.[H+]
Status: approved, chemically balanced.
Cross-references: KEGG R05530; MetaCyc RXN-12933

Enzymes curated in Swiss-Prot (1 proteins, 1 organisms):
- Saccharopolyspora erythraea (Streptomyces erythraeus): eryBV, Erythronolide mycarosyltransferase (O33939; experimental; PMID:17262863)

Literature: PMID:17262863
